Organism: Homo sapiens

Regulation collected from pathway and interaction resources:
[this gene product] ([this gene product]) acts on [this gene product] [DIP, HINT, HPRD, IntAct, Kinexus, Lit-BM-17; PMID 19556541, 21622852, 20168298, 27768895, 27991905, 28092368, 29899465, 30093605, 31806353, 32332171, 38483987, 9192675, 12058027]
TRPC1 (Short transient receptor potential channel 1) activates [this gene product] [HINT, HPRD, IntAct, Lit-BM-17, TRIP; PMID 10097141, 25114176, 14530267, 18323855, 19193631, 19850920, 20682256]
TRPV4 (Transient receptor potential cation channel subfamily V member 4) activates [this gene product] [TRIP; PMID 18695040, 20682256, 23977387, 25114176]
AURKA (Aurora kinase A) acts on [this gene product] [PhosphoSite, RLIMS-P, iPTMnet; PMID 23390129, 26269590, 21670214]
KIF3A (Kinesin-like protein KIF3A) activates [this gene product] [TRIP; PMID 16950792, 17008358, 17283055]
CSNK2A1 (Casein kinase II subunit alpha) activates [this gene product] [HPRD, PhosphoNetworks, PhosphoSite, SIGNOR, iPTMnet, phosphoELM; PMID 14742446, 23838289]
GSK3A (Glycogen synthase kinase-3 alpha) acts on [this gene product] [PhosphoSite, SIGNOR, iPTMnet; PMID 16551655]
PRKACA (cAMP-dependent protein kinase catalytic subunit alpha) acts on [this gene product] [PhosphoSite, TRIP, iPTMnet; PMID 23390129]
PRKCA (Protein kinase C alpha type) acts on [this gene product] [Kinexus; PMID 12058027]
PRKCE (Protein kinase C epsilon type) acts on [this gene product] [Kinexus; PMID 12058027]
PRKCH (Protein kinase C eta type) acts on [this gene product] [Kinexus; PMID 12058027]
PRKCH (PRKCH upstream open reading frame 2) acts on [this gene product] [Kinexus; PMID 12058027]
PRKCSH (Glucosidase 2 subunit beta) inhibits [this gene product] [TRIP; PMID 19801576]
PRKD1 (Serine/threonine-protein kinase D1) activates [this gene product] [RLIMS-P, SIGNOR, iPTMnet; PMID 20881056]
PRKD2 (Serine/threonine-protein kinase D2) activates [this gene product] [PhosphoSite, SIGNOR, iPTMnet; PMID 20881056]
STX5 (Syntaxin-5) inhibits [this gene product] [TRIP; PMID 18836075]
Signalling regulators without a cited paper, each acts on [this gene product]: CASK, KALRN, MYLK [PhosphoPoint]
AR (Androgen receptor) regulates transcription of [this gene product] [HTRIdb; PMID 20610535]
EGR1 (Early growth response protein 1) induces transcription of [this gene product] [ExTRI, NTNU.Curated, PAZAR, DoRothEA confidence D; PMID 9359835]
hsa-miR-106b targets the mRNA of [this gene product] [miRTarBase; PMID 20709030]
hsa-miR-17-5p targets the mRNA of [this gene product] [miRTarBase; PMID 19821056]
Phosphorylation at Ser76 by GSK3A [PhosphoSite, SIGNOR; PMID 16551655]
Phosphorylation at Ser801 by PRKD1 [RLIMS-P, SIGNOR; PMID 20881056]; PRKD2 [PhosphoSite, SIGNOR; PMID 20881056]
Phosphorylation at Ser812 by CSNK2A1 [HPRD, KEA, PhosphoNetworks, PhosphoSite, SIGNOR, phosphoELM; PMID 14742446]
Phosphorylation at Ser829 by AURKA [PhosphoSite, RLIMS-P; PMID 21670214]; PRKACA [PhosphoSite]
Binding partners, no direction known: CD2AP [HPRD, TRIP; PMID 10913159]; DIAPH1 [HPRD, SPIKE; PMID 15123714, 18388856]; HAX1 [HPRD, TRIP; PMID 10760273]; ID2 [IntAct, TRIP; PMID 16311606]; PACS1 [HPRD, TRIP; PMID 15692563]; PACS2 [HPRD, TRIP; PMID 15692563]; PKD1 [DIP, HINT, HPRD, IntAct, Lit-BM-17, MPPI; PMID 19556541, 21642537, 10097141, 11901144, 20168298, 21126580, 30093605, 9192675]; TNNI3 [HPRD, Lit-BM-17; PMID 12525172]

Intercellular roles and location: cell surface, extracellular, intracellular, ion channel, peripheral, plasma membrane, receptor, secreted, transmembrane, transporter

Target: PKD2
Identifier: Q13563
Protein name: Polycystin-2